MNXR160016: O-antigen group O:52 polymerase yielding a short O antigen length (15 repeat units)

Reaction: Periplasmic O antigen group O:52 polysaccharide with a short chain length (15 repeat units) + 4 undecaprenyl diphosphate = 5 Periplasmic O antigen group O:52 repeat unit on undecaprenyl diphosphate carrier
Not balanced or not checked.
Compounds:
- Periplasmic O antigen group O:52 polysaccharide with a short chain length (15 repeat units) (MNXM1092365; biggM:OA52_ST)
- undecaprenyl diphosphate (MNXM1364680; chebi:53042), C55H92O7P2, charge 0, SMILES CC(C)=CCCC(C)=CCCC(C)=CCCC(C)=CCCC(C)=CCCC(C)=CCCC(C)=CCCC(C)=CCCC(C)=CCCC(C)=CCCC(C)=CCOP(=O)(O)OP(=O)(O)O
- Periplasmic O antigen group O:52 repeat unit on undecaprenyl diphosphate carrier (MNXM1094383; biggM:udcdpglcnac_b1_3_gal_a1_4_glcnac_b1_4_gal_b1_4_rib)

The same reaction in each source database:
- BiGG OA52PST (O-antigen group O:52 polymerase yielding a short O antigen length (15 repeat units)): 4 Undecaprenyl diphosphate + Periplasmic O antigen group O:52 polysaccharide with a short chain length (15 repeat units) = 5 Periplasmic O antigen group O:52 repeat unit on undecaprenyl diphosphate carrier
